The cell signal pathway involved in the SLY-induced inflammatory response in PBMCs
Toll-like receptor 4 confers inflammatory response to Suilysin. Lili Bi, et al. Front Microbiol. 2015;6:644. PMC4481166, Figure 8

Schematic of the cell signal pathway involved in the SLY-induced inflammatory response in PBMCs. The TLR4-MyD88-p38MAPK signal transduction pathway in the SLY-induced inflammatory response in PBMCs is shown. The main effective inhibitors of this signal pathway are marked in red.

Possible Homo sapiens genes, matched automatically to the figure's text: MAPK11, MAPK9, MKKS, MAPK12, MAPK10, SASH3, MAPK14, MAPK13, MAPK8, TLR4, NR2C2, NFKB1
